Spider Venoms
Rattus norvegicus, Comparative Toxicogenomics Database, MeSH D013111

Spider Venoms results in increased expression of protein:
- Dnm2, Mmp9 (PMID 27060202)

Spider Venoms results in decreased activity of protein:
- Kcnd1 (PMID 17157888)

Interactions in context:
- Spider Venoms inhibits the reaction [Spermine results in increased activity of ASIC1 protein] (PMID 21307247)
- Spider Venoms results in increased expression of and results in decreased phosphorylation of CAV1 protein (PMID 27060202)

Effects on cell and tissue processes:
- Spider Venoms affects caveola assembly, in Cerebellum (PMID 27060202)
